Regulog: HutC - Rhodospirillales
Species: Rhodospirillales
Database: RegPrecise 3
Biological process: Histidine utilization
Effector: cis-Urocanic acid
Regulator family: GntR/Others
Regulator type: Transcription factor
Regulation mode: repressor
Genomes: Gluconacetobacter diazotrophicus PAl 5 (2 genes); Azospirillum sp. B510 (6 genes); Rhodospirillum rubrum ATCC 11170 (6 genes); Gluconobacter oxydans 621H (8 genes); Rhodospirillum centenum SW (5 genes)
Most common sites: CCAATGTCTATACAAGTA, TGGTTGTATAGACACCCA, GGGTTGCCTATACTTGTA, GTGTTGTCTATAATAGCG, CGCTATTATAGACAACAC, TACAAGTATAGGCAACCC

Regulated gene orthologs, most conserved first:
- hutH (Histidine ammonia-lyase (EC 4.3.1.3)): 5 of 5 genomes (Gdia_1458, AZL_c00070, Rru_A1301, GOX1167, RC1_3238)
- hutF (Formiminoglutamic iminohydrolase (EC 3.5.3.13)): 4 of 5 genomes (AZL_c00080, Rru_A1302, GOX1164, RC1_3235)
- hutG (N-formylglutamate deformylase (EC 3.5.1.68)): 4 of 5 genomes (AZL_c00060, Rru_A1300, GOX1165, RC1_3237)
- hutI (Imidazolonepropionase (EC 3.5.2.7)): 4 of 5 genomes (AZL_c00090, Rru_A1303, GOX1163, RC1_3234)
- hutU (Urocanate hydratase (EC 4.2.1.49)): 4 of 5 genomes (AZL_c00110, Rru_A1304, GOX1166, RC1_3236)
- hutC (Histidine utilization repressor, GntR family): 3 of 5 genomes (Gdia_0721, AZL_c00100, Rru_A1294)
- hisC (Histidinol-phosphate aminotransferase): 1 of 5 genomes (GOX1171)
- COG277 (GlcD) (FAD linked oxidase domain protein): 1 of 5 genomes (GOX1170)
- hutD (Conserved hypothetical protein related to histidine degradation): 1 of 5 genomes (GOX1169)
